Reactions and enzymes of one metabolic pathway
1. L-tryptophan + O2 = (indol-3-yl)acetamide + CO2 + H2O
   enzyme: tryptophan 2-monooxygenase (EC 1.13.12.3)
   note: natural substrates
   ids: KEGG R00679; MetaCyc TRYPTOPHAN-2-MONOOXYGENASE-RXN; SABIO-RK 1059; BRENDA BR40465
2. indole-3-acetamide + H2O = indole-3-acetic acid + NH3
   enzyme:  (EC 3.5.1); amidase (EC 3.5.1.4) [Saccharomyces cerevisiae S288C AMD2; Arabidopsis thaliana AMI1, At4g34880]
   note: natural substrates
   ids: KEGG R03096; MetaCyc RXNN-404; BRENDA BS140492
3. indole-3-acetonitrile + H2O = (indole-3-yl)acetamide
   enzyme: nitrile hydratase (EC 4.2.1.84)
   note: natural substrates
   ids: KEGG R04020; MetaCyc RXN-7567; BRENDA BS363352
Gene names in square brackets are Swiss-Prot proteins with that EC number.

Pathway: IAA biosynthesis (BRENDA pathway; reactions matched in BKMS-react)